Causal activity model. Organism: Mus musculus.

1. activity of Rgs21 [PMID 29701767]
   part of: sensory perception of bitter taste [PMID 29701767]

2. activity of Rgs21 [PMID 29701767]
   part of: sensory perception of sweet taste [PMID 29701767]

3. activity of Rgs21 [PMID 29701767]
   part of: sensory perception of umami taste [PMID 29701767]

4. activity of Rgs21 [PMID 29701767]
   part of: transmission of nerve impulse (occurs in facial nerve chorda tympani branch) [PMID 29701767]

Gene products: Rgs21

Model: PMID:29701767 Rgs21 mouse